Pathway figure: Autophagy and Akt promote survival in glioma
Paper: Autophagy and Akt promote survival in glioma. Qi-Wen Fan, et al. Autophagy. 2011 May;7(5):536-538. PMC3127214, Figure 1

Caption: Autophagy and Akt promote survival in glioma. Induction of apoptosis in response to inhibition of PtdIns3K-Akt and mTOR kinase required inhibition of autophagy. Autophagy is a survival pathway in this setting, as a dual PtdIns3K-mTOR inhibitor induces apoptosis in Atg5 knockout, but not in Atg5 wild-type MEFs. Inhibition of PtdIns3K-Akt neither blocks mTOR nor induces autophagy, and therefore does not cause apoptosis in combination with inhibition of autophagy. Allosteric inhibition of mTORC1 does induce autophagy, but also activates Akt as a second survival signal. Unlike allosteric inhibitors of mTORC1, inhibition of mTOR (kinase) blocks both mTORC1 and mTORC2, induces apoptosis in conjunction with blockade of autophagy, and does not activate Akt. Importantly, 4-hydroxytamoxifen (4HT) treatment of glioma cells transduced with AKT-ER (an allele of Akt fused to the steroid binding domain of the estrogen receptor) leads to activation of Akt, and blocks apoptosis driven by inhibition of PtdIns3K, mTOR and autophagy. Thus, apoptosis in response to combining inhibitors of mTOR with inhibitors of autophagy also requires inhibition of Akt.
